Organism: Yersinia pseudotuberculosis serotype O:3 (strain YPIII)

Member: Fatty acid oxidation complex subunit alpha, gene fadB (YPK_3933), UniProt B1JP63, EC 4.2.1.17, 5.1.2.3, 5.3.3.8, 1.1.1.35
  a (3S)-3-hydroxyacyl-CoA + NAD(+) = a 3-oxoacyl-CoA + NADH + H(+) [RHEA:22432]
  a (3S)-3-hydroxyacyl-CoA = a (2E)-enoyl-CoA + H2O [RHEA:16105]
  a 4-saturated-(3S)-3-hydroxyacyl-CoA = a (3E)-enoyl-CoA + H2O [RHEA:20724]
  (3S)-3-hydroxybutanoyl-CoA = (3R)-3-hydroxybutanoyl-CoA [RHEA:21760]
  a (3Z)-enoyl-CoA = a 4-saturated (2E)-enoyl-CoA [RHEA:45900]
  a (3E)-enoyl-CoA = a 4-saturated (2E)-enoyl-CoA [RHEA:45228]
  Function: Involved in the aerobic and anaerobic degradation of long-chain fatty acids via beta-oxidation cycle. Catalyzes the formation of 3-oxoacyl-CoA from enoyl-CoA via L-3-hydroxyacyl-CoA. It can also use D-3-hydroxyacyl-CoA and cis-3-enoyl-CoA as substrate.
  Evidence for the pathway: by sequence model
Member: 3-ketoacyl-CoA thiolase, gene fadI (YPK_1508), UniProt B1JGG1, EC 2.3.1.16
  an acyl-CoA + acetyl-CoA = a 3-oxoacyl-CoA + CoA [RHEA:21564]
  Location: Cytoplasm
  Function: Catalyzes the final step of fatty acid oxidation in which acetyl-CoA is released and the CoA ester of a fatty acid two carbons shorter is formed.
  Evidence for the pathway: by sequence model

Pathway: fatty acid beta-oxidation (lipid metabolism) in Yersinia pseudotuberculosis serotype O:3 (strain YPIII).
